(R)-pantothenate biosynthesis in Listeria monocytogenes serotype 4b (strain F2365)

Class: Cofactor biosynthesis

Sub-pathway: (R)-pantoate from 3-methyl-2-oxobutanoate
Step 1 of 2: 3-methyl-2-oxobutanoate hydroxymethyltransferase, gene panB (LMOf2365_1931), UniProt Q71YB3, EC 2.1.2.11
  (6R)-5,10-methylene-5,6,7,8-tetrahydrofolate + 3-methyl-2-oxobutanoate + H2O = 2-dehydropantoate + (6S)-5,6,7,8-tetrahydrofolate [RHEA:11824]
  Cofactors: Mg(2+)
  Location: Cytoplasm
  Function: Catalyzes the reversible reaction in which hydroxymethyl group from 5,10-methylenetetrahydrofolate is transferred onto alpha-ketoisovalerate to form ketopantoate.
  Evidence for the pathway: by sequence model

Sub-pathway: beta-alanine from L-aspartate
Step 1 of 1: Aspartate 1-decarboxylase, gene panD (LMOf2365_1929), UniProt Q71YB5, EC 4.1.1.11
  L-aspartate + H(+) = beta-alanine + CO2 [RHEA:19497]
  Cofactors: pyruvate
  Location: Cytoplasm
  Function: Catalyzes the pyruvoyl-dependent decarboxylation of aspartate to produce beta-alanine.
  Evidence for the pathway: by sequence model

Sub-pathway: (R)-pantothenate from (R)-pantoate and beta-alanine
Step 1 of 1: Pantothenate synthetase, gene panC (LMOf2365_1930), UniProt Q71YB4, EC 6.3.2.1
  (R)-pantoate + beta-alanine + ATP = (R)-pantothenate + AMP + diphosphate + H(+) [RHEA:10912]
  Location: Cytoplasm
  Evidence for the pathway: by sequence model
